MetaCyc pathway: mandelate degradation to acetyl-CoA

22 reactions in ModelSEED biochemistry, ordered through shared intermediates.

1. rxn00171 | acetaldehyde:NAD+ oxidoreductase (CoA-acetylating) | NAD + CoA + Acetaldehyde <=> NADH + Acetyl-CoA + H+ | EC 1.2.1.10; dG'0 -4.9 +/- 0.6 kcal/mol (openTECR)
2. rxn00598 | Succinyl-CoA:acetyl-CoA C-acyltransferase | Acetyl-CoA + Succinyl-CoA <=> CoA + 3-Oxoadipyl-CoA | EC 2.3.1.-, 2.3.1.16, 2.3.1.174; dG'0 7.6 +/- 0.7 kcal/mol (eQuilibrator)
3. rxn02143 | Succinyl-CoA:3-oxoadipate CoA-transferase | Succinyl-CoA + 3-Oxoadipate <=> Succinate + 3-Oxoadipyl-CoA | EC 2.8.3.6; dG'0 2.8 +/- 1.5 kcal/mol (dGPredictor)
4. rxn00540 | 4-hydroxy-2-oxopentanoate pyruvate-lyase (acetaldehyde-forming) | Pyruvate + Acetaldehyde <=> 4-Hydroxy-2-oxovalerate | EC 4.1.3.39; dG'0 -2.4 +/- 0.5 kcal/mol (eQuilibrator)
5. rxn46208 | unnamed reaction | 4-Hydroxy-2-oxovalerate <=> H2O + (2Z)-2-hydroxypenta-2,4-dienoate | dG'0 5.1 +/- 0.5 kcal/mol (eQuilibrator)
6. rxn02688 | mandelate racemase | (S)-Mandelate <=> (R)-Mandelate | EC 5.1.2.2; dG'0 0.0 +/- 0.0 kcal/mol (eQuilibrator)
7. rxn02782 | 2,5-Dihydro-5-oxofuran-2-acetate lyase (decyclizing) | Muconolactone <=> H+ + cis,cis-Muconate | EC 5.5.1.1; dG'0 1.9 +/- 0.8 kcal/mol (openTECR)
8. rxn15641 | 2,5-Dihydro-5-oxofuran-2-acetate lyase (decyclizing) | H+ + cis,cis-Muconate <=> (S)-5-Oxo-2,5-dihydrofuran-2-acetate | EC 5.5.1.1; dG'0 -1.9 +/- 0.8 kcal/mol (openTECR)
9. rxn15642 | (S)-5-oxo-2,5-dihydrofuran-2-acetate delta3-delat2-isomerase | (S)-5-Oxo-2,5-dihydrofuran-2-acetate => H+ + 3-oxoadipate-enol-lactone | EC 5.3.3.4
10. rxn02144 | 4-carboxymethylbut-3-en-4-olide enol-lactonohydrolase | H2O + 3-oxoadipate-enol-lactone <=> 3-Oxoadipate | EC 3.1.1.24
11. rxn02971 | 5-oxo-2,5-dihydrofuran-2-acetate delta3-delat2-isomerase | Muconolactone => H+ + 3-oxoadipate-enol-lactone | EC 5.3.3.4
12. rxn20168 | (S)-mandelate dehydrogenase | (S)-Mandelate + Acceptor <=> Benzoylformate + Donor-H2 | EC 1.1.99.31
13. rxn01294 | benzoylformate carboxy-lyase (benzaldehyde-forming) | H+ + Benzoylformate => CO2 + Benzaldehyde | EC 4.1.1.7
14. rxn01032 | Benzaldehyde:NAD+ oxidoreductase | H2O + NAD + Benzaldehyde => NADH + 2 H+ + Benzoate | EC 1.2.1.28, 1.2.1.29; dG'0 -8.2 +/- 0.4 kcal/mol (eQuilibrator)
15. rxn03897 | R05621 | NADH + O2 + H+ + Benzoate => NAD + cis-1,2-dihydroxybenzoate | EC 1.14.12.10
16. rxn00584 | (1R,6S)-1,6-dihydroxycyclohexa-2,4-diene-1-carboxylate:NAD+ oxidoreductase (decarboxylating) | NAD + cis-1,2-dihydroxybenzoate => NADH + CO2 + Catechol | EC 1.3.1.25
17. rxn00587 | Catechol:oxygen 2,3-oxidoreductase (decyclizing) | O2 + Catechol => H+ + 2-Hydroxymuconic semialdehyde | EC 1.13.11.2
18. rxn18913 | HOD hydrolase | H2O + 2-Hydroxymuconic semialdehyde => Formate + H+ + 2-keto-4-pentenoate | EC 3.7.1.9; dG'0 -14.0 +/- 0.5 kcal/mol (eQuilibrator)
19. rxn17400 | 2-keto-4-pentenoate (vinylpyruvate)hydratase | H2O + 2-keto-4-pentenoate <=> 4-Hydroxy-2-oxovalerate | EC 4.2.1.80; dG'0 -0.6 +/- 0.4 kcal/mol (eQuilibrator)
20. rxn00588 | Catechol:oxygen 1,2-oxidoreductase(decyclizing) | O2 + Catechol => 2 H+ + cis,cis-Muconate | EC 1.13.11.1
21. rxn01033 | benzaldehyde:NADP+ oxidoreductase | H2O + NADP + Benzaldehyde => NADPH + 2 H+ + Benzoate | EC 1.2.1.7; dG'0 -8.2 +/- 0.4 kcal/mol (eQuilibrator)
22. rxn41021 | unnamed reaction | H2O + 2-Hydroxymuconic semialdehyde => Formate + H+ + (2Z)-2-hydroxypenta-2,4-dienoate | EC 3.7.1.9; dG'0 -9.5 +/- 0.5 kcal/mol (eQuilibrator)

Classes: Aromatic Compound Degradation; Degradation/Utilization/Assimilation

Contained in: superpathway of aromatic compound degradation via 3-oxoadipate

Contains: 2-hydroxypenta-2,4-dienoate degradation; 3-oxoadipate degradation; benzoate degradation I (aerobic); catechol degradation I (meta-cleavage pathway); catechol degradation III (ortho-cleavage pathway); catechol degradation to β-ketoadipate; catechol degradation to 2-hydroxypentadienoate I; mandelate degradation I